A KEGG ortholog group

## Functional classification
  KEGG Orthology (KO) > Not Included in Pathway or Brite > Unclassified: signaling and cellular processes > Signaling proteins

Name of this ortholog: cellular retinoic acid-binding protein 1
KEGG ortholog K17337
Symbol: CRABP1

## Genes in model organisms
  Homo sapiens (human): CRABP1
  Mus musculus (house mouse): Crabp1
  Rattus norvegicus (rat): Crabp1
  Danio rerio (zebrafish): crabp1a, crabp1b

## References
  Tanaka K et al. Frequent methylation-associated silencing of a candidate tumor-suppressor, CRABP1, in esophageal squamous-cell carcinoma. Oncogene 26:6456-68 (2007) PMID:17438526
